Schematic diagram of the plant hormone signal transduction pathway and its correlation with DEGs in response to B
Unraveling the Molecular Mechanisms of Tomatoes’ Defense against Botrytis cinerea: Insights from Transcriptome Analysis of Micro-Tom and Regular Tomato Varieties. Shifu Tian, et al. Plants (Basel). 2023 Aug;12(16). PMC10459989, F5

The schematic diagram of the plant hormone signal transduction pathway and its correlation with DEGs in response to B. cinerea treatment. The investigation focused on all DEGs. Within the diagram, key enzymes related to the pathway were represented by colored shaded rectangles. The colors within the diagram represent the number of DEGs linked to each enzyme. Red represents that the number of DEGs exceeds 10, indicating a notable and statistically significant differential expression pattern; blue represents that the number of DEGs ranges from 2 to 8, suggesting a moderate differential expression pattern; yellow represents that the number of DEGs is approximately 1 gene, implying a minor differential expression pattern

Automatic matches of the figure's words to Homo sapiens gene names (unchecked): ERF, BAK1, EBP, RPS5, RPS2
